Prkacb: innate immunity interactions
Curated in InnateDB. Organism: Mus musculus.

- Tal1 interacts with Prkacb (physical association; Prkacb dna). chromatin immunoprecipitation assay, hematopoietic progenitor cell, hematopoietic cell line, PMID 19346495